# Far1, fatty acyl CoA reductase 1 (Rattus norvegicus)

Lipid-related gene in the LIPID MAPS Proteome Database (LMP013099). Gene ID 293173. UniProt Q66H50.

Synonyms: Mlstd2;
Alternate names: fatty acyl-CoA reductase 1; male sterility domain containing 2; male sterility domain-containing protein 2;
Map Location: 1q34
EC Number: 1.2.1.n2
Catalytic Activity: Hexadecanal + CoA + NADP(+) = hexadecanoyl-CoA + NADPH.
Function: Catalyzes the reduction of saturated fatty acyl-CoA with chain length C16 or C18 to fatty alcohols
Similarity: Belongs to the fatty acyl-CoA reductase family
Subcellular Location: Peroxisome membrane ; Single- pass membrane protein .
Subunit: Interacts (via C-terminus) with PEX19, the interaction is required for targeting to peroxisomes
KEGG pathways: Peroxisome
Reactome pathways: Metabolism; Metabolism of lipids and lipoproteins; Peroxisomal lipid metabolism; Plasmalogen biosynthesis
GO function: fatty-acyl-CoA reductase (alcohol-forming) activity (IEA); long-chain-fatty-acyl-CoA reductase activity (IEA)
GO process: ether lipid biosynthetic process (IEA); glycerophospholipid biosynthetic process (IEA); long-chain fatty-acyl-CoA metabolic process (IEA); wax biosynthetic process (IEA)
GO component: integral component of membrane (IEA); peroxisomal membrane (IEA)
Domains: Fatty acyl-CoA reductase; Male sterility, NAD-binding; NAD(P)-binding domain